seletalisib
Type: synthetic organic

Targets:
1. phosphatidylinositol-4,5-bisphosphate 3-kinase catalytic subunit alpha [PIK3CA] (inhibitor, inhibition; pIC50 5.4; human; PMID 28442583)
2. phosphatidylinositol-4,5-bisphosphate 3-kinase catalytic subunit beta [PIK3CB] (inhibitor, inhibition; pIC50 5.7; human; PMID 28442583)
3. phosphatidylinositol-4,5-bisphosphate 3-kinase catalytic subunit delta [PIK3CD] (inhibitor, inhibition, selective; pIC50 7.9; human; PMID 28442583)
4. phosphatidylinositol-4,5-bisphosphate 3-kinase catalytic subunit gamma [PIK3CG] (inhibitor, inhibition; pIC50 6.6; human; PMID 28442583)